Reaction: NADH + H(+) + (1S,4R)-1-hydroxylimonen-2-one = (1R,2R,4S)-limonene-1,2-diol + NAD(+)
Mass and charge balanced.

The same reaction in each source database:
- ModelSEED: NAD + (1R,2R,4S)-Limonene-1,2-diol = NADH + H+ + (1S,4R)-1-Hydroxy-2-oxolimonene

Names: menth-8-ene-1,2-diol:NAD+ oxidoreductase; R08919; limonene-1,2-diol dehydrogenase
EC numbers: 1.1.1.297 (limonene-1,2-diol dehydrogenase)
Source identifiers: ModelSEED rxn15866
MetaNetX MNXR173611
